Type: protein
Organism: Homo sapiens

Targets:
- [this protein] up-regulates the quantity of RPS27A by cleavage. PMID 26235645
- [this protein] up-regulates the quantity of UBA52 by cleavage. PMID 26235645
- [this protein] up-regulates the quantity of Ubiquitin (protein family) by cleavage. PMID 26235645
- [this protein] stabilizes CHFR by deubiquitination. PMID 17442268
- [this protein] stabilizes DEPTOR by deubiquitination. PMID 35216969
- [this protein] up-regulates MDM2 by deubiquitination. PMID 16082221
- [this protein] up-regulates MDM4 by deubiquitination. PMID 16082221
- [this protein] up-regulates TP53 by deubiquitination. PMID 16082221
- [this protein] down-regulates the activity of PTEN by deubiquitination. PMID 24317448

Regulator: USP7
Identifier: Q93009
Protein name: Ubiquitin C-terminal hydrolase 7